MNXR199632: reaction in the MetaNetX namespace

Reaction: UDP + cicerin-7-O-glucoside = UDP-alpha-D-glucose + cicerin
Mass and charge balanced.
Compounds:
- UDP (MNXM1102128; chebi:58223), C9H11N2O12P2, charge -3, SMILES O=C1C=CN([C@@H]2O[C@H](COP(=O)([O-])OP(=O)([O-])[O-])[C@@H](O)[C@H]2O)C(=O)N1
- cicerin-7-O-glucoside (MNXM46733; metacycM:CPD-4566), C23H24O12, charge 0, SMILES COC1=CC2=C(C=C1[C@@H]1COC3=C(C1=O)C(O)=CC(O[C@@H]1O[C@H](CO)[C@@H](O)[C@H](O)[C@H]1O)=C3)OCO2
- UDP-alpha-D-glucose (MNXM1364019; chebi:58885), C15H22N2O17P2, charge -2, SMILES O=C1C=CN([C@@H]2O[C@H](COP(=O)([O-])OP(=O)([O-])O[C@H]3O[C@H](CO)[C@@H](O)[C@H](O)[C@H]3O)[C@@H](O)[C@H]2O)C(=O)N1
- cicerin (MNXM1369629; metacycM:CPD-4565), C17H13O7, charge -1, SMILES COC1=C([C@@H]2COC3=C(C2=O)C(O)=CC([O-])=C3)C=C2OCOC2=C1
EC numbers: 2.4.1

The same reaction in each source database:
- MetaCyc RXN-22901: UDP-alpha-D-glucose + cicerin => cicerin-7-O-glucoside + UDP
